RutR regulon
Marinobacter sp. ELB17, RegPrecise 3

Biological process: Pyrimidine utilization
Effector: Uracil
Regulator family: TetR
Regulator locus tag: MELB17_16803
Regulog: RutR - Oceanospirillales/Alteromonadales
Regulator type: Transcription factor
Regulation mode: repressor
Size: 5 genes in 3 operons
Method: comparative genomics reconstruction; positions are relative to the first gene's start codon

Regulated operons:
- guaD. Site: TGCTGACTTAGTGGTCAAGT at -114 (score 4.5). Genes: guaD (MELB17_16798): Guanine deaminase (EC 3.5.4.3).
- xdhA-xdhB-xdhC. Site: ACTAGACTATTTGGTCAGGT at -196 (score 5.2). Genes: xdhA (MELB17_16808): Xanthine dehydrogenase, iron-sulfur cluster and FAD-binding subunit A (1.17.1.4); xdhB (MELB17_16813): Xanthine dehydrogenase, molybdenum binding subunit (EC 1.17.1.4); xdhC (MELB17_16818): XdhC protein (assists in molybdopterin insertion into xanthine dehydrogenase).
- rutR. Site: ACCTGACCAAATAGTCTAGT at -240 (score 5.3). Genes: rutR (MELB17_16803): Transcriptional regulator RutR of pyrimidine catabolism, TetR family.
